Enzyme: pyridoxine 5'-O-beta-D-glucosyltransferase
EC 2.4.1.160
Class: Transferases > Glycosyltransferases > Hexosyltransferases
Systematic name: UDP-glucose:pyridoxine 5'-O-beta-D-glucosyltransferase
Also called: UDP-glucose:pyridoxine 5'-O-beta-glucosyltransferase; uridine diphosphoglucose-pyridoxine 5'-beta-glucosyltransferase; UDP-glucose-pyridoxine glucosyltransferase

Reaction
  UDP-glucose + pyridoxine = UDP + 5'-O-beta-D-glucosylpyridoxine

Reactions in KEGG
  UDP-glucose + Pyridoxine <=> UDP + 5'-O-beta-D-Glucosylpyridoxine (R01912)

Substrates
  UDP-glucose; pyridoxine

Products
  UDP; 5'-O-beta-D-glucosylpyridoxine

Comment
  4'-Deoxypyridoxine and pyridoxamine can also act as acceptors, but more slowly.

History
  EC 2.4.1.160 created 1986

References
  Tadera K et al. Specificity of a particulate glucosyltransferase in seedlings of Pisum sativum L. which catalyzes the formation of 5'-O-(beta-D-glucopyranosyl)pyridoxine. J Nutr Sci Vitaminol (Tokyo) 28:359-66 (1982) PMID:6217302
